TTC19 (tetratricopeptide repeat domain 19)
Signalling relations curated in SPIKE. Organism: Homo sapiens.

Interacts with: ATXN1 (IP) [PMID 16713569]; UPF3B (IP) [PMID 16713569]